Tek: innate immunity interactions
Curated in InnateDB. Organism: Mus musculus.

Tek physically interacts with Stat3 (physical interaction; Tek dna). chromatin immunoprecipitation assays, fibroblast, embryonic fibroblast cell line, PMID 18065416